Pathway figure: Homocysteine metabolism: methionine – folate cycle and the folate shuttle Hcy is an intermediate metabolic product of methionine metabolism
Paper: Homocysteine and reactive oxygen species in metabolic syndrome, type 2 diabetes mellitus, and atheroscleropathy: The pleiotropic effects of folate supplementation. Melvin R Hayden, et al. Nutr J. 2004;3:4-4. PMC420478, F1

Caption: Homocysteine metabolism: methionine – folate cycle and the folate shuttle Hcy is an intermediate metabolic product of methionine metabolism. Once methionine is demethylated, producing Hcy it can be further catabolized to cystathionine and cysteine via the transsulfuration pathway. This transsulfuration pathway is dependent on the cystathionine beta synthase enzyme (CBS) and vitamin B6. Human vascular cells lack the CBS enzyme and therefore the transsulfuration pathway is not present. In the remethylation cycle termed the Methionine – Folate Cycle, folic acid (folate) serves as the methyl donor to convert Hcy to Methionine. This reaction is dependent on the Methionine Synthase (MS) enzyme and the cofactor vitamin B12. Folate serves not only as a methyl donor but also as hydrogen and an electron donor. This hydrogen and electron donation capability renders folate as a dual source for stabilization of the tetrahydrobiopterin (BH4) Cofactor of the endothelial nitric oxide synthase (eNOS) reaction producing the quintessential endothelial nitric oxide (eNO) and the additional function of being a local endothelial microenvironment antioxidant. These findings have led to the hypothesis of a Folate Shuttle phenomenon. As can be seen there may exist a relative endogenous endothelial folate deficiency resulting in a toxic effect of Hcy accumulation within endothelial cells as a result of this Folate Shuttle.
